CCL3
Organism: Homo sapiens
Identifier: P10147
Protein name: C-C motif chemokine 3

Regulation collected from pathway and interaction resources:
CCL4 (C-C motif chemokine 4) inhibits CCL3 [HPRD, Wang; PMID 11278300]
CEBPB (CCAAT/enhancer-binding protein beta) activates CCL3 [HPRD, Wang; PMID 9885903]
FOXL2 (Forkhead box protein L2) activates CCL3 [SPIKE; PMID 17360647]
Signalling regulators without a cited paper, each activates CCL3: FOS, IL12A, IL12B, IL12RB1, IL12RB2, IRF5, JAK2, JUN, NFKB1, RELA, TYK2 [Wang]
Signalling regulators without a cited paper, each inhibits CCL3: IFNG, IL13 [Wang]
NFKB1 complex induces transcription of CCL3 [CytReg, ExTRI, TRRUST; PMID 11342414, 11716760, 12603824, 16982926, 17707233, 22187158, 8355682]
NFKB1+NFKB2 complex induces transcription of CCL3 [CytReg, ExTRI, TRRUST; PMID 11342414, 11716760, 12603824, 16982926, 17707233, 22187158, 8355682]
NFKB1+REL complex induces transcription of CCL3 [CytReg, ExTRI, TRRUST; PMID 11342414, 11716760, 12603824, 16982926, 17707233, 22187158, 8355682]
NFKB1+RELA complex induces transcription of CCL3 [CytReg, ExTRI, TRRUST; PMID 11342414, 11716760, 12603824, 16982926, 17707233, 22187158, 8355682]
NFKB1+RELB complex induces transcription of CCL3 [CytReg, ExTRI, TRRUST; PMID 11342414, 11716760, 12603824, 16982926, 17707233, 22187158, 8355682]
NFKB2 complex induces transcription of CCL3 [CytReg, ExTRI, TRRUST; PMID 11342414, 11716760, 12603824, 16982926, 17707233, 22187158, 8355682]
NFKB2+REL complex induces transcription of CCL3 [CytReg, ExTRI, TRRUST; PMID 11342414, 11716760, 12603824, 16982926, 17707233, 22187158, 8355682]
NFKB2+RELA complex induces transcription of CCL3 [CytReg, ExTRI, TRRUST; PMID 11342414, 11716760, 12603824, 16982926, 17707233, 22187158, 8355682]
NFKB2+RELB complex induces transcription of CCL3 [CytReg, ExTRI, TRRUST; PMID 11342414, 11716760, 12603824, 16982926, 17707233, 22187158, 8355682]
REL complex induces transcription of CCL3 [CytReg, ExTRI, TRRUST; PMID 11342414, 11716760, 12603824, 16982926, 17707233, 22187158, 8355682]
RELA complex induces transcription of CCL3 [CytReg, ExTRI, TRRUST; PMID 11342414, 11716760, 12603824, 16982926, 17707233, 22187158, 8355682]
RELA+RELB complex induces transcription of CCL3 [CytReg, ExTRI, TRRUST; PMID 11342414, 11716760, 12603824, 16982926, 17707233, 22187158, 8355682]
RELB complex induces transcription of CCL3 [CytReg, ExTRI, TRRUST; PMID 11342414, 11716760, 12603824, 16982926, 17707233, 22187158, 8355682]
REL+RELA complex induces transcription of CCL3 [CytReg, ExTRI, TRRUST; PMID 11342414, 11716760, 12603824, 16982926, 17707233, 22187158, 8355682]
REL+RELB complex induces transcription of CCL3 [CytReg, ExTRI, TRRUST; PMID 11342414, 11716760, 12603824, 16982926, 17707233, 22187158, 8355682]
RELA (Transcription factor p65) induces transcription of CCL3 [CytReg, ExTRI, KEGG, RegNetwork, TRED, TRRUST, DoRothEA confidence A; PMID 11342414, 11716760, 16982926, 17707233, 22187158]
CEBPB (CCAAT/enhancer-binding protein beta) represses transcription of CCL3 [CytReg, ENCODE-distal, ExTRI, GEREDB, IntAct, DoRothEA confidence D; PMID 19109189, 20702408, 24038085, 9885903]
NFKB1 (Nuclear factor NF-kappa-B p105 subunit) induces transcription of CCL3 [CytReg, ENCODE-proximal, KEGG, RegNetwork, TRED, TRRUST, DoRothEA confidence A; PMID 11342414, 11716760, 16982926, 17707233]
RUNX1 (Runt-related transcription factor 1) induces transcription of CCL3 [CytReg, ExTRI, SIGNOR, TRRUST, DoRothEA confidence D; PMID 12560229, 12771199, 20506188, 22253733]
IRF5 (Interferon regulatory factor 5) represses transcription of CCL3 [CytReg, ExTRI; PMID 12138184, 20483755]
TBX21 (T-box transcription factor TBX21) induces transcription of CCL3 [CytReg, ExTRI; PMID 16473879, 24006458]
ATF3 (Cyclic AMP-dependent transcription factor ATF-3) represses transcription of CCL3 [CytReg; PMID 26416280]
ATF7 (Cyclic AMP-dependent transcription factor ATF-7) represses transcription of CCL3 [CytReg; PMID 26322480]
BCL6 (B-cell lymphoma 6 protein) represses transcription of CCL3 [CytReg; PMID 21106671]
CEBPA (CCAAT/enhancer-binding protein alpha) induces transcription of CCL3 [ExTRI, NTNU.Curated, PAZAR, DoRothEA confidence D; PMID 12560229]
CREB1 (Cyclic AMP-responsive element-binding protein 1) induces transcription of CCL3 [CytReg; PMID 24038085]
E2F1 (Transcription factor E2F1) induces transcription of CCL3 [CytReg, TRRUST, DoRothEA confidence D; PMID 17707233]
FOXP3 (Forkhead box protein P3) regulates transcription of CCL3 [HTRIdb; PMID 20554955]
IRF3 (Interferon regulatory factor 3) represses transcription of CCL3 [CytReg, ExTRI; PMID 20483755]
IRF4 (Interferon regulatory factor 4) induces transcription of CCL3 [CytReg, ENCODE-proximal; PMID 22698399]
IRF7 (Interferon regulatory factor 7) induces transcription of CCL3 [CytReg; PMID 20483755]
KAT6A (Histone acetyltransferase KAT6A) induces transcription of CCL3 [ExTRI, GEREDB, SIGNOR; PMID 12771199]
MEIS1 (Homeobox protein Meis1) represses transcription of CCL3 [CytReg; PMID 18375036]
STAT1 (Signal transducer and activator of transcription 1-alpha/beta) induces transcription of CCL3 [CytReg, HOCOMOCO, JASPAR, TRRUST, DoRothEA confidence A; PMID 16628196]
Transcription factors without a cited paper, each regulates transcription of CCL3: FOXL2 [TFe, DoRothEA confidence A]
hsa-miR-223-3p targets the mRNA of CCL3 [miRTarBase; PMID 24084739]
Binding partners, no direction known: CCL3 [HINT, HPRD, IntAct, Lit-BM-17; PMID 10347159, 20959807, 25636406, 27091995, 8077676, 8460127]; IDE [HINT, IntAct, Lit-BM-17; PMID 20959807]; SRGN [HPRD, SPIKE; PMID 8613703, 16713569]; TGFB1 [Cui2007, HPRD, Wang; PMID 8568261]

Intercellular roles and location: extracellular, intracellular, ligand, secreted
NetPath pathways: B cell receptor (BCR)